Organism: Homo sapiens
Source: OmniPath curated transcription factor targets

Targets, with the resources that list them (1):
- DPP6 (dipeptidyl peptidase like 6): CollecTRI, ExTRI, SIGNOR; PMID 23409053

Transcription factor: DNMT3B (DNA methyltransferase 3 beta)
